PYRUVFORMLY-CPLX (cpd29536) in ModelSEED biochemistry

Formed in:
- S-Adenosyl-L-methionine + Reduced-flavodoxins + PYRUVFORMLY-INACTIVE-CPLX <=> L-Methionine + 5'-Deoxyadenosine + Oxidized-flavodoxins + PYRUVFORMLY-CPLX (rxn27492, EC 1.97.1.4)
Consumed in:
- PYRUVFORMLY-CPLX <=> PYRUVFORMLY-INACTIVE-CPLX (rxn28058)